Curated chemical-gene interactions, Comparative Toxicogenomics Database
Organism: Homo sapiens

The compound results in increased expression of mRNA:
- ACSS2, ALDH1L2, ALDOC, ANXA1, AP3M2, ARG2, ARHGEF12, ASPA, ATF3, BMF, BNIP3, BOD1, BTG2, C9orf72, CALM2, CAPNS1, CAPRIN2, CARD6, CARHSP1, CCL5, CCNG2, CCRL2, CDCP2, CDKN1A, CDKN2D, CFLAR, CMPK2, CXCL10, CYFIP2, DBX1, DDIT4, DDX60, DFFB, DGKA, DHRS1, DHX58, DUSP1, DUSP6, DYNLT3, EGLN3, EGR1, ELOVL7, ENO2, FBXO44, FGGY, FOS, FOXO1, FTH1, FTL, FTL2, FTL2-PS, GABARAP, GADD45A, GBP6, GNAS, GREB1L, GRINA, GYS1, H1-0, H1-2, H2BC14, H2BC18, H2BC4, H3C4, H4C4, HCAR2, HELZ2, HILPDA, HIVEP3, HSPA2, ID2, IFIH1, IFIT1, IFNL3, IRF5, IRF7, IRGM2, ITGAL, JUN, KDM7A, KLHL23, KLHL24, LIMA1, LPP, MAP2K6, MCEMP1, MED31, MGARP, MINDY2, MIR375, MR1, MRPL45, MX2, MXD1, MYADM, MYO9A, NAMPT, NDRG2, NFIL3, NFKBIA, NOS2, NXT2, OAS1A, OAS1B, OAS3, OSBPL9, PABIR2, PARP14, PDE3B, PHOSPHO1, PIK3CB, PLD4, PLXDC1, PNRC2, PPM1K, PPP2R5C, PTBP3, QTMAN, RAD51C, RAP2B, RBPJ, RHOBTB2, RIGI, RNF141, RNF19B, RP2, RPS23P1, RRAS, RSAD2, RTL8A, RTP4, RUBCNL, SAMHD1, SAT1, SEC14L1, SELENBP1, SELENBP2, SEPTIN8, SERTAD3, SGO2A, SLC44A1, SLC44A3, SLFN4, SLFN5, SMIM14, SMOX, SP100, SP140, SPC25, SPRED3 (PMID 25075043)
- SRI, SRR, STARD3NL, STARD5, STAT1, STAT2, STFA1, TCEANC, TCP11L2, TCTN3, TDRD7, TESK2, TMSB10, TMSB4X, TPD52, TPM4, TRIM21, TRIM30A, TSPOAP1, TSTD3P, UBE2H, USP18, USP22, WDSUB1, WIPI1, XAF1, ZBP1, ZNF260, ZFP719 (PMID 25075043)

The compound results in decreased expression of mRNA:
- AATF, ACP1, ADAM18, ADAM3A, AFG2A, ANKRD49, ANXA9, ARSK, HGH1, CD59A, CLEC12A, CLEC4D, CLEC6A, CLUH, CR1L, CRISP1, CST7, CTSG, CYB561D2, CYP51A1, DCTD, DDX31, DHX33, DKC1, EIF5, ELAC2, ELOVL1, FLVCR1, FPR1, FTSJ3, FXN, GAS5, GNL3, GPR84, GZME, HEATR1, HSPA5, HSPA8, IDI1, IL2RA, IL36G, JAGN1, KANK2, LLGL2, LTN1, LY6C1, LY6C2, MAT2A, MDN1, MED29, MGAT2, MIR17HG, MRPL20, MRTO4, MS4A3, MTX3, MUC13, MYBBP1A, NAT10, NHP2, NOL10, NOL8, NOLC1, NOP2, NOP56, PCYOX1L, POLR1B, POP1, PPAN, PPAT, PPRC1, PTPMT1, PTPN7, PUS7, PUS7L, RBM12B2, RCL1, RPP14, RPP38, RPS12, RRP12, RRP15, RTL1, SDAD1, SEMA3C, SENP2, SET, SGF29, SIGMAR1, SLC1A5, SLC35B1, SLC35D1, SLC7A1, SLC7A11, SLC7A6, SNHG1, SNHG20, SNHG5, SNORA20, SNORA21, SNORA26, SNORA3A, SNORA44, SNORA61, SNORA73A, SNORA73B, SNORA75, SNORA7A, SNORD22, SNORD34, SNORD47, SNORD52, SNORD68, SNORD82, SNORD87, SNORD95, SNORD96A, SNRPD2, SRM, SRSF7, SSR4, ST8SIA5, SUPV3L1, TAF1D, TBXAS1, TEPSIN, TFAP4, THG1L, TIMM10, TMEM120A, TMEM97, TRY10, TSR1, TTC27, UBASH3A, URB2, USP36, UTP20, VMN2R111, WDR12, WDR3, WDR74, WDR75, YARS2, ZFAS1, ZNF346, ZFP882 (PMID 25075043)

The compound results in decreased expression of protein:
- AKT1, MTOR (PMID 25649747)

The compound results in increased phosphorylation of protein:
- BCL2, BECN1 (PMID 25649747)

The compound affects the localization of protein:
- TP53 (PMID 25649747)

Effects on cell and tissue processes:
- the compound results in increased positive regulation of autophagy, in Liver, Cell Line, Tumor (PMID 25649747)
- the compound results in increased positive regulation of necrotic cell death, in Liver, Cell Line, Tumor (PMID 25077527)
- the compound results in increased positive regulation of NF-kappaB transcription factor activity, in Liver, Cell Line, Tumor (PMID 25649747)
- [the compound results in increased positive regulation of nitric oxide biosynthetic process] which results in increased abundance of Nitric Oxide, in Liver, Cell Line, Tumor (PMID 25077527)
- [the compound results in increased positive regulation of reactive oxygen species biosynthetic process] which results in increased abundance of Reactive Oxygen Species, in Liver, Cell Line, Tumor (PMID 25077527)
- the compound affects regulation of mitochondrial membrane potential, in Liver, Cell Line, Tumor, Mitochondria, Liver, Mitochondrial Membranes (PMID 25077527)

Compound: alpha phellandrene (MeSH C005403)
